A compound

[Properties]
* Formula: C36H58N3O27R

[Reactions]
* CMP-N-acetylneuraminate + alpha-N-Acetylneuraminyl-2,3-beta-D-galactosyl-1,3-N-acetyl-D-galactosaminyl-R <=> CMP + this compound (R04635, EC 2.4.3.7)

The compound described above: alpha-N-Acetylneuraminyl-2,3-beta-D-galactose-1,3-(alpha-N-acetylneuraminyl-2,6)-N-acetyl-D-galactosaminyl-R
KEGG compound C04926
Also called: N-Acetyl-alpha-neuraminyl-(2->3)-beta-D-galactosyl-(1->3)-[N-acetyl-alpha-neuraminyl-(2->6)]-N-acetyl-D-galactosaminyl-R

[Comment]
* Generic compound in reaction hierarchy

[Cross-references]
* PubChem: 7472
* ChEBI: 17850
